7-cyano-7-deazaguanine biosynthesis in Methanothrix thermoacetophila (strain DSM 6194 / JCM 14653 / NBRC 101360 / PT) (Methanosaeta thermophila)

Class: Purine metabolism

Member: 7-cyano-7-deazaguanine synthase, gene queC (Mthe_0438), UniProt A0B6A6, EC 6.3.4.20
  7-carboxy-7-carbaguanine + NH4(+) + 2 ATP => 7-cyano-7-carbaguanine + 2 AMP + 2 diphosphate + 2 H(+) [RHEA:27982]
  7-carboxy-7-carbaguanine + ATP + H(+) => 7-carboxyadenylyl-7-carbaguanine + diphosphate [RHEA:85175]
  7-carboxyadenylyl-7-carbaguanine + NH4(+) => 7-amido-7-carbaguanine + AMP + 2 H(+) [RHEA:85179]
  7-amido-7-carbaguanine + ATP => 7-iminomethyladenylyl-7-carbaguanine + diphosphate [RHEA:85183]
  7-iminomethyladenylyl-7-carbaguanine => 7-cyano-7-carbaguanine + AMP + H(+) [RHEA:85187]
  Cofactors: Zn(2+)
  Function: Catalyzes the ATP-dependent conversion of 7-carboxy-7-deazaguanine (CDG) to 7-cyano-7-deazaguanine (preQ(0)).
  Evidence for the pathway: by sequence model
